# CldR regulon

Organism: Bifidobacterium dentium Bd1
Source: RegPrecise 3
Regulator type: Transcription factor
Size: 4 genes in 2 operons
Method: comparative genomics reconstruction; positions are relative to the first gene's start codon

Regulated operons:
- cldR. Site: ACGCTGGAATCGTTTCCAAAAG at -181 (score 4.4). Genes: cldR (BDP_0136): Cellodextrin utilization transcriptional regulator, LacI family.
- cldE-cldF-cldG. Site: TTGATGGAAACGGTTCCATCAA at -173 (score 5.6). Genes: cldE (BDP_0137): ABC-type cellodextrin transport system, substrate-binding component; cldF (BDP_0138): ABC-type cellodextrin transport system, permease component; cldG (BDP_0139): ABC-type cellodextrin transport system, permease component.

Biological process: Cellodextrin utilization
Effector: Cellobiose
Regulator family: LacI
Regulator locus tag: BDP_0136
Regulog: CldR - Bifidobacteriaceae
